A drug

[Properties]
- Formula: C12H11ClN6O2S2
- Exact mass: 370.0073
- Mol weight: 370.84

[Efficacy]
- Diuretic, Na-K-Cl cotransporter inhibitor

[Targets]
- SLC12A1 (NKCC2)
- SLC12A2 (NKCC1)

[Pathways of the targets]
- Salivary secretion (hsa04970)
- Pancreatic secretion (hsa04972)

[Class]
- Cardiovascular agent
- DG01690  Sulfonamide diuretic
- DG01747  Furosemide type diuretic
- DG01748  Loop diuretic
- DG01747  Furosemide type diuretic

This drug is Azosemide (JP19/USAN/INN).
KEGG drug D01323
Also called: Diart (TN)

[Classification]
- Therapeutic category of drugs in Japan > 2  Agents affecting individual organs > 21  Cardiovascular agents > 213  Diuretics > 2139  Others
- Drug groups > Cardiovascular agent > DG01690  Sulfonamide diuretic > DG01747  Furosemide type diuretic
- Drug groups > Cardiovascular agent > DG01748  Loop diuretic > DG01747  Furosemide type diuretic
- Target-based classification of drugs > Transporters > Solute carrier family > SLC12 > SLC12A1 (NKCC2)
- Target-based classification of drugs > Transporters > Solute carrier family > SLC12 > SLC12A2 (NKCC1)
- Drugs listed in the Japanese Pharmacopoeia > Chemicals

[Comment]
- loop diuretic
- Sulfonamide derivative
- Therapeutic category: 2139
- Product: D01323<JP>

[Cross-references]
- CAS: 27589-33-9
- PubChem: 7848386
- ChEBI: 31248
- PDB-CCD: IWE[PDBj]
- LigandBox: D01323
- J-GLOBAL: J10.727A
